Curated chemical-gene interactions, Comparative Toxicogenomics Database
Organism: Mus musculus

The compound results in decreased expression of mRNA:
- Ccna2 (PMID 12869629)

Compound: cicaprost (MeSH C043867)
